MNXR171402: reaction in the MetaNetX namespace

Reaction: (E)-4-hydroxynon-2-enal (MNXM1371961) + NADP(+) (MNXM5) + H2O (WATER) = 2 H(+) (MNXM1) + NADPH (MNXM738702) + (E)-4-hydroxynon-2-enoate (MNXM746911)
Mass and charge balanced.
Compounds:
- (E)-4-hydroxynon-2-enal (MNXM1371961; chebi:58968), C9H16O2, charge 0, SMILES CCCCCC(O)/C=C/C=O
- NADP(+) (MNXM5; chebi:58349), C21H25N7O17P3, charge -3, SMILES NC(=O)C1=CC=C[N+]([C@@H]2O[C@H](COP(=O)([O-])OP(=O)([O-])OC[C@H]3O[C@@H](N4C=NC5=C4N=CN=C5N)[C@H](OP(=O)([O-])[O-])[C@@H]3O)[C@@H](O)[C@H]2O)=C1
- H2O (WATER; mnx:WATER), H2O, charge 0, SMILES [H]O[H]
- H(+) (MNXM1; mnx:PROTON), H, charge 1, SMILES [H+]
- NADPH (MNXM738702; chebi:57783), C21H26N7O17P3, charge -4, SMILES NC(=O)C1=CN([C@@H]2O[C@H](COP(=O)([O-])OP(=O)([O-])OC[C@H]3O[C@@H](N4C=NC5=C4N=CN=C5N)[C@H](OP(=O)([O-])[O-])[C@@H]3O)[C@@H](O)[C@H]2O)C=CC1
- (E)-4-hydroxynon-2-enoate (MNXM746911; chebi:142920), C9H15O3, charge -1, SMILES CCCCCC(O)/C=C/C(=O)[O-]

The same reaction in each source database:
- Rhea 59912: (E)-4-hydroxynon-2-enal + NADP(+) + H2O = (E)-4-hydroxynon-2-enoate + NADPH + 2 H(+)
